A biochemical reaction

## Equation
SN38 glucuronide + H2O <=> SN-38 + D-Glucuronate

## Compounds
  H2O (C00001, H2O)
  D-Glucuronate (C00191, C6H10O7)
  SN-38 (C11173, C22H20N2O5)
  SN38 glucuronide (C11376, C28H28N2O11)

## Substrate-product pairs
  SN-38 / SN38 glucuronide (RC00171)
  D-Glucuronate / SN38 glucuronide (RC00714)

## Pathways
  Drug metabolism - other enzymes (map00983)

This reaction is SN38 glucuronide glucuronosohydrolase.
KEGG reaction R08260

## Enzymes
  beta-glucuronidase (EC 3.2.1.31)

## Orthologs
  beta-glucuronidase (uidA, GUSB, K01195): human GUSB; E. coli uidA
